# SERINC1, serine incorporator 1 (Macaca mulatta)

Lipid-related gene in the LIPID MAPS Proteome Database (LMP014811). Gene ID 713999. UniProt F6PRH2.

Alternate names: serine incorporator 1;
Map Location: chromosome:4
GO function: L-serine transmembrane transporter activity (IEA)
GO process: phosphatidylserine metabolic process (IEA); sphingolipid metabolic process (IEA)
GO component: endoplasmic reticulum membrane (IEA); extracellular vesicular exosome (IEA)
Domains: Serine incorporator 1; Serine incorporator/TMS membrane protein